Ipo7: innate immunity interactions
Curated in InnateDB. Organism: Mus musculus.

- Eed physically associates with Ipo7 (physical association). coimmunoprecipitation, stem cell, embryo, PMID 24457600